LIMK1 drome
Drosophila melanogaster, Phospho.ELM

Substrates and sites (1):
- tsr (twinstar): S3 MASGVTVSDVCKT; PMID 11027607
